A compound

Properties
- Formula: C60H85CoN13O15P
- Exact mass: 1317.5358
- Mol weight: 1318.302

This compound is 5-Hydroxybenzimidazolylcob(I)amide.
KEGG compound C04054

Cross-references
- PubChem: 6755
- ChEBI: 17679
